Pathway: thiamine diphosphate biosynthesis
Organism: Clostridium acetobutylicum (strain ATCC 824 / DSM 792 / JCM 1419 / IAM 19013 / LMG 5710 / NBRC 13948 / NRRL B-527 / VKM B-1787 / 2291 / W)

Class: Cofactor biosynthesis

Member: Phosphomethylpyrimidine synthase, gene thiC (CA_C3014), UniProt Q97EU2, EC 4.1.99.17
  5-amino-1-(5-phospho-beta-D-ribosyl)imidazole + S-adenosyl-L-methionine = 4-amino-2-methyl-5-(phosphooxymethyl)pyrimidine + CO + 5'-deoxyadenosine + formate + L-methionine + 3 H(+) [RHEA:24840]
  Cofactors: [4Fe-4S] cluster
  Evidence for the pathway: by sequence model
Member: Thiazole synthase, gene thiG (CA_C2922), UniProt P58262, EC 2.8.1.10
  [ThiS sulfur-carrier protein]-C-terminal-Gly-aminoethanethioate + 2-iminoacetate + 1-deoxy-D-xylulose 5-phosphate = [ThiS sulfur-carrier protein]-C-terminal Gly-Gly + 2-[(2R,5Z)-2-carboxy-4-methylthiazol-5(2H)-ylidene]ethyl phosphate + 2 H2O + H(+) [RHEA:26297]
  Location: Cytoplasm
  Evidence for the pathway: by sequence model
Member: Probable tRNA sulfurtransferase, gene thiI (CA_C2971), UniProt Q97EY4, EC 2.8.1.4
  [ThiI sulfur-carrier protein]-S-sulfanyl-L-cysteine + a uridine in tRNA + 2 reduced [2Fe-2S]-[ferredoxin] + ATP + H(+) = [ThiI sulfur-carrier protein]-L-cysteine + a 4-thiouridine in tRNA + 2 oxidized [2Fe-2S]-[ferredoxin] + AMP + diphosphate [RHEA:24176]
  [ThiS sulfur-carrier protein]-C-terminal Gly-Gly-AMP + S-sulfanyl-L-cysteinyl-[cysteine desulfurase] + AH2 = [ThiS sulfur-carrier protein]-C-terminal-Gly-aminoethanethioate + L-cysteinyl-[cysteine desulfurase] + A + AMP + 2 H(+) [RHEA:43340]
  Location: Cytoplasm
  Function: Catalyzes the ATP-dependent transfer of a sulfur to tRNA to produce 4-thiouridine in position 8 of tRNAs, which functions as a near-UV photosensor. Also catalyzes the transfer of sulfur to the sulfur carrier protein ThiS, forming ThiS-thiocarboxylate. This is a step in the synthesis of thiazole, in the thiamine biosynthesis pathway. The sulfur is donated as persulfide by IscS.
  Evidence for the pathway: by sequence model

Sub-pathway: 4-methyl-5-(2-phosphoethyl)-thiazole from 5-(2-hydroxyethyl)-4-methylthiazole
Step 1 of 1: Hydroxyethylthiazole kinase, gene thiM (CA_C3096), UniProt Q97EL4, EC 2.7.1.50
  5-(2-hydroxyethyl)-4-methylthiazole + ATP = 4-methyl-5-(2-phosphooxyethyl)-thiazole + ADP + H(+) [RHEA:24212]
  Cofactors: Mg(2+)
  Evidence for the pathway: by sequence model

Sub-pathway: thiamine phosphate from 4-amino-2-methyl-5-diphosphomethylpyrimidine and 4-methyl-5-(2-phosphoethyl)-thiazole
Step 1 of 1: Thiamine-phosphate synthase, gene thiE (CA_C0495), UniProt Q97LQ9, EC 2.5.1.3
  2-[(2R,5Z)-2-carboxy-4-methylthiazol-5(2H)-ylidene]ethyl phosphate + 4-amino-2-methyl-5-(diphosphooxymethyl)pyrimidine + 2 H(+) = thiamine phosphate + CO2 + diphosphate [RHEA:47844]
  2-(2-carboxy-4-methylthiazol-5-yl)ethyl phosphate + 4-amino-2-methyl-5-(diphosphooxymethyl)pyrimidine + 2 H(+) = thiamine phosphate + CO2 + diphosphate [RHEA:47848]
  4-methyl-5-(2-phosphooxyethyl)-thiazole + 4-amino-2-methyl-5-(diphosphooxymethyl)pyrimidine + H(+) = thiamine phosphate + diphosphate [RHEA:22328]
  Cofactors: Mg(2+)
  Evidence for the pathway: by sequence model
